Pathway figure: Activators of ERK5 Pathway
Paper: ERK5 Mediated Signalling in Diabetic Retinopathy . Yuexiu Wu, et al. Med Hypothesis Discov Innov Ophthalmol. 2015 Spring;4(1):17-26. PMC4389294, F2
